superpathway of menaquinol-11 biosynthesis

Organisms with evidence: Arabidopsis thaliana, Pseudomonas aeruginosa, Vibrio cholerae, Bacillus subtilis, Escherichia coli str. K-12 substr. MG1655, Yersinia enterocolitica, Catharanthus roseus, Enterococcus faecalis, Synechocystis sp. PCC 6803, Mycobacterium tuberculosis H37Rv
Source: MetaCyc
The source copy stores no step order; order and directions below are inferred from shared metabolites.

Identifier: PWY-5897
Synonyms: vitamin K2 biosynthesis; superpathway of menaquinone-11 biosynthesis
Pathway class: Menaquinol Biosynthesis
Sub-pathways: 2-carboxy-1,4-naphthoquinol biosynthesis; menaquinol-11 biosynthesis
Expected taxonomic range: Microbacteriaceae; Bacteroidaceae; Prevotellaceae
Key reactions: o-succinylbenzoate-CoA ligase

Reactions in order:
1. chorismate <=> isochorismate (EC 5.4.4.2; ISOCHORSYN-RXN)
   enzyme: isochorismate synthase [Arabidopsis thaliana], encoded by ICS1 (At1g74710); located in chloroplast
   enzyme: isochorismate synthase [Pseudomonas aeruginosa], encoded by pchA (PA4231)
   enzyme: vibriobactin-specific isochorismate synthase [Vibrio cholerae], encoded by vibC (VC_0773)
   enzyme: isochorismate synthase [Bacillus subtilis], encoded by menF (BSU30830), dhbC (BSU31990)
   enzyme: isochorismate synthase, gene not recorded; cofactors: Mg2+
   enzyme: isochorismate synthase [Escherichia coli], encoded by entC (b0593); cofactors: Mg2+
   enzyme: isochorismate synthase [Escherichia coli], encoded by menF (b2265); cofactors: Mg2+; inhibited by N-ethylmaleimide, 2-mercaptoethanol, L-dithiothreitol; located in cytosol
   enzyme: isochorismate synthase [Yersinia enterocolitica], encoded by irp9 (Q9X9I8)
   enzyme: isochorismate synthase [Catharanthus roseus], encoded by ICS
2. H+ + isochorismate + 2-oxoglutarate => 2-succinyl-5-enolpyruvoyl-6-hydroxy-3-cyclohexene-1-carboxylate + CO2 (EC 2.2.1.9; 2.5.1.64-RXN)
   enzyme: 2-succinyl-6-hydroxy-2,4-cyclohexadiene-1-carboxylate synthase, gene not recorded (protein PHYLLO [multifunctional])
   enzyme: 2-succinyl-5-enolpyruvyl-6-hydroxy-3-cyclohexene-1-carboxylate synthase [Bacillus subtilis], encoded by menD (BSU30820)
   enzyme: 2-succinyl-5-enolpyruvyl-6-hydroxy-3-cyclohexene-1-carboxylate synthase, gene not recorded; cofactors: thiamine diphosphate, Mn2+
   enzyme: 2-succinyl-5-enolpyruvyl-6-hydroxy-3-cyclohexene-1-carboxylate synthase [Escherichia coli], encoded by menD (b2264); cofactors: thiamine diphosphate, Mg2+, Mn2+; inhibited by tetrahydrothiamine diphosphate
   enzyme: 2-succinyl-5-enolpyruvyl-6-hydroxy-3-cyclohexene-1-carboxylate synthase [Enterococcus faecalis], encoded by menD (EF_0448)
   enzyme: 2-succinyl-5-enolpyruvyl-6-hydroxy-3-cyclohexene-1-carboxylate synthase [Synechocystis sp. PCC 6803], encoded by menD (sll0603)
   enzyme: 2-succinyl-5-enolpyruvyl-6-hydroxy-3-cyclohexene-1-carboxylate synthase [Arabidopsis thaliana], encoded by PHYLLO; located in chloroplast
3. 2-succinyl-5-enolpyruvoyl-6-hydroxy-3-cyclohexene-1-carboxylate => (1R,6R)-6-hydroxy-2-succinylcyclohexa-2,4-diene-1-carboxylate + pyruvate (EC 4.2.99.20; RXN-9310)
   enzyme: (1R,6R)-2-succinyl-6-hydroxy-2,4-cyclohexadiene-1-carboxylate synthase [Escherichia coli], encoded by menH (b2263); located in cytosol
   enzyme: (1R,6R)-2-succinyl-6-hydroxy-2,4-cyclohexadiene-1-carboxylate synthase, gene not recorded (protein PHYLLO [multifunctional])
   enzyme: (1R,6R)-2-succinyl-6-hydroxy-2,4-cyclohexadiene-1-carboxylate synthase [Arabidopsis thaliana], encoded by PHYLLO; located in chloroplast
4. (1R,6R)-6-hydroxy-2-succinylcyclohexa-2,4-diene-1-carboxylate => 2-succinylbenzoate + H2O (EC 4.2.1.113; O-SUCCINYLBENZOATE-COA-SYN-RXN)
   enzyme: o-succinylbenzoate synthase, gene not recorded (protein PHYLLO [multifunctional])
   enzyme: o-succinylbenzoate synthase [Escherichia coli], encoded by menC (b2261); cofactors: Mg2+; located in cytosol
   enzyme: O-succinylbenzoate synthase, gene not recorded; cofactors: thiamine diphosphate, Mn2+
   enzyme: o-succinylbenzoate synthase [Bacillus subtilis], encoded by menC (BSU30780)
   enzyme: o-succinylbenzoate synthase [Arabidopsis thaliana], encoded by PHYLLO; located in chloroplast
5. 2-succinylbenzoate + coenzyme A + ATP => 4-(2'-carboxyphenyl)-4-oxobutyryl-CoA + AMP + diphosphate (EC 6.2.1.26; O-SUCCINYLBENZOATE-COA-LIG-RXN)
   enzyme: 2-succinylbenzoate--CoA ligase [Enterococcus faecalis], encoded by menE (EF_0446)
   enzyme: o-succinylbenzoate--CoA ligase [Synechocystis sp. PCC 6803], encoded by menE (Q55182)
   enzyme: 2-succinylbenzoate--CoA ligase [Bacillus subtilis], encoded by menE (BSU30790)
   enzyme: o-succinylbenzoate—CoA ligase [Escherichia coli], encoded by menE (b2260); cofactors: Mg2+; inhibited by Fe2+, Hg2+, diethylpyrocarbonate; located in cytosol
6. H+ + 4-(2'-carboxyphenyl)-4-oxobutyryl-CoA => 1,4-dihydroxy-2-naphthoyl-CoA + H2O (EC 4.1.3.36; NAPHTHOATE-SYN-RXN)
   enzyme: naphthoyl-CoA synthase [Bacillus subtilis], encoded by menB (BSU30800)
   enzyme: 1,4-dihydroxy-2-naphthoyl-CoA synthase [Escherichia coli], encoded by menB (b2262); cofactors: hydrogencarbonate; inhibited by 1,4-dihydroxy-2-naphthoyl-CoA (competitive), nitrate (competitive); located in cytosol
   enzyme: naphthoyl-CoA synthase [Synechocystis sp. PCC 6803], encoded by menB (P73495)
   enzyme: naphthoyl-CoA synthase [Mycobacterium tuberculosis], encoded by menB (Rv0548c)
7. 1,4-dihydroxy-2-naphthoyl-CoA + H2O => H+ + 1,4-dihydroxy-2-naphthoate + coenzyme A (EC 3.1.2.28; RXN-9311)
   enzyme: 1,4-dihydroxy-2-naphthoyl-CoA thioesterase, gene not recorded (protein DHNA-CoA thioesterase)
   enzyme: 1,4-dihydroxy-2-naphthoyl-CoA thiolesterase, gene not recorded (protein PHYLLO [multifunctional])
   enzyme: 1,4-dihydroxy-2-naphthoyl-CoA hydrolase [Synechocystis sp. PCC 6803], encoded by slr0204
   enzyme: 1,4-dihydroxy-2-naphthoyl-CoA thioesterase [Arabidopsis thaliana], encoded by DHNAT2 (At5g48950); located in peroxisome
   enzyme: 1,4-dihydroxy-2-naphthoyl-CoA hydrolase [Escherichia coli], encoded by menI (b1686); located in cytosol
   enzyme: 1,4-dihydroxy-2-naphthoyl-CoA hydrolase [Arabidopsis thaliana], encoded by DHNAT1; located in peroxisome
   enzyme: 1,4-dihydroxy-2-naphthoyl-CoA hydrolase [Arabidopsis thaliana], encoded by PHYLLO; located in chloroplast
8. (2E,6E)-farnesyl diphosphate + 8 isopentenyl diphosphate => all-trans-undecaprenyl diphosphate + 8 diphosphate (EC 2.5.1.M1; RXN-9138)
   enzyme: Trans-decaprenyltranstransferase, gene not recorded
9. all-trans-undecaprenyl diphosphate + 1,4-dihydroxy-2-naphthoate + H+ => demethylmenaquinol-11 + diphosphate + CO2 (EC 2.5.1.74; RXN-9359)
   no enzyme is linked to this step in the database
   follows step 7
10. S-adenosyl-L-methionine + demethylmenaquinol-11 => menaquinol-11 + S-adenosyl-L-homocysteine + H+ (EC 2.1.1.163; RXN-9362)
   no enzyme is linked to this step in the database

Genes (18): ICS1, pchA, vibC, menF, entC, dhbC, irp9, ICS, menD, PHYLLO, menH, menC, menE, menB, slr0204, DHNAT2, menI, DHNAT1
